# Phosphatidate cytidylyltransferase (gene CDSA, UniProt Q9ZML7, HMDBP12718); also called CDP-DAG synthase, CDP-DG synthase, CDP-diacylglycerol synthase, CDP-diglyceride pyrophosphorylase, CDP-diglyceride synthase, CTP:phosphatidate cytidylyltransferase, CDS

Organism: Helicobacter pylori J99
EC: 2.7.7.41

## Associated metabolites
CDP-1

## Pathways
Biosynthesis of secondary metabolites (map01110); CDP-diacylglycerol biosynthesis; Glycerophospholipid metabolism (map00564)

## Gene Ontology
Biological process: CDP-diacylglycerol biosynthetic process
Cellular component: plasma membrane; integral to membrane
Molecular function: phosphatidate cytidylyltransferase activity

## References
PMID 9923682